Chlorodiphenyl (54% Chlorine)
Sparus aurata, Comparative Toxicogenomics Database, MeSH D020111

Chlorodiphenyl (54% Chlorine) results in increased activity of protein:
- CYP1A1 (PMID 8548864)

Chlorodiphenyl (54% Chlorine) results in decreased activity of protein:
- SOD1 (PMID 8548864)
